Lycopene biosynthesis in Arabidopsis thaliana (Mouse-ear cress)

Class: Carotenoid biosynthesis

Member: Prolycopene isomerase, chloroplastic, gene CRTISO (At1g06820), UniProt Q9M9Y8, EC 5.2.1.13
  7,7',9,9'-tetra-cis-lycopene = all-trans-lycopene [RHEA:30971] PMID:11884677
  Cofactors: NAD(+), NADP(+), FAD
  Location: Plastid, chloroplast membrane; Peripheral membrane protein
  Evidence for the pathway: experimental (PMID:11884677)
Member: 15-cis-phytoene desaturase, chloroplastic/chromoplastic, gene PDS (At4g14210), UniProt Q07356, EC 1.3.5.5
  2 a plastoquinone + 15-cis-phytoene = 9,9',15-tri-cis-zeta-carotene + 2 a plastoquinol [RHEA:30287] PMID:9914519
  a plastoquinone + 15-cis-phytoene = 15,9'-di-cis-phytofluene + a plastoquinol [RHEA:46152] PMID:9914519
  15,9'-di-cis-phytofluene + a plastoquinone = 9,9',15-tri-cis-zeta-carotene + a plastoquinol [RHEA:46156] PMID:9914519
  Cofactors: FAD
  Location: Plastid, chloroplast. Plastid, chromoplast. Membrane; Peripheral membrane protein
Member: Zeta-carotene desaturase, chloroplastic/chromoplastic, gene ZDS1 (At3g04870), UniProt Q38893, EC 1.3.5.6
  9,9'-di-cis-zeta-carotene + 2 a quinone = 7,7',9,9'-tetra-cis-lycopene + 2 a quinol [RHEA:30955] PMID:9914519
  Cofactors: decylplastoquinone, 6-decylubiquinone
  Location: Plastid, chloroplast. Plastid, chromoplast
  Function: Plays a crucial role in plant growth and development. Is essential for the biosynthesis of carotenoids. Carotenoids are involved in different physiological processes, including coloration, photoprotection, biosynthesis of abscisic acid (ABA) and chloroplast biogenesis (PubMed:17468780, PubMed:24907342). Catalyzes the conversion of zeta-carotene to lycopene via the intermediary of neurosporene. It carries out two consecutive desaturations (introduction of double bonds) at positions C-7 and C-7'. Shows stereoselectivity toward trans C15-C15'zeta-carotene double bond. The zeta-carotene produced by the phytoene desaturase PDS has a C15-C15' double bond in the cis configuration and it requires isomerization before being recognized as substrate by ZDS. The main product is 7,9,7',9'-tetra-cis-lycopene (pro-lycopene) (PubMed:9914519).
  Evidence for the pathway: curator inference
